Cefoxitin
Mus musculus, Comparative Toxicogenomics Database, MeSH D002440

Interactions in context:
- [Gentamicins co-treated with Vancomycin co-treated with Cefoxitin co-treated with Metronidazole] inhibits the reaction [Fluorides results in increased expression of IFNG mRNA] (PMID 37269894)
- [Gentamicins co-treated with Vancomycin co-treated with Cefoxitin co-treated with Metronidazole] inhibits the reaction [Fluorides results in increased expression of IKBKB mRNA] (PMID 37269894)
- [Gentamicins co-treated with Vancomycin co-treated with Cefoxitin co-treated with Metronidazole] inhibits the reaction [Fluorides results in increased expression of IL10 mRNA] (PMID 37269894)
- [Gentamicins co-treated with Vancomycin co-treated with Cefoxitin co-treated with Metronidazole] inhibits the reaction [Fluorides results in increased expression of IL1B mRNA] (PMID 37269894)
- [Gentamicins co-treated with Vancomycin co-treated with Cefoxitin co-treated with Metronidazole] inhibits the reaction [Fluorides results in increased expression of IL6 mRNA] (PMID 37269894)
- [Gentamicins co-treated with Vancomycin co-treated with Cefoxitin co-treated with Metronidazole] inhibits the reaction [Fluorides results in increased expression of MYD88 mRNA] (PMID 37269894)
- [Gentamicins co-treated with Vancomycin co-treated with Cefoxitin co-treated with Metronidazole] inhibits the reaction [Fluorides results in increased expression of RELA mRNA] (PMID 37269894)
- [Gentamicins co-treated with Vancomycin co-treated with Cefoxitin co-treated with Metronidazole] inhibits the reaction [Fluorides results in increased expression of TGFB1 mRNA] (PMID 37269894)
- [Gentamicins co-treated with Vancomycin co-treated with Cefoxitin co-treated with Metronidazole] inhibits the reaction [Fluorides results in increased expression of TLR2 mRNA] (PMID 37269894)
- [Gentamicins co-treated with Vancomycin co-treated with Cefoxitin co-treated with Metronidazole] inhibits the reaction [Fluorides results in increased expression of TNF mRNA] (PMID 37269894)
- [Gentamicins co-treated with Vancomycin co-treated with Cefoxitin co-treated with Metronidazole] inhibits the reaction [Fluorides results in increased expression of TRAF6 mRNA] (PMID 37269894)
